Vacuolar transporter chaperone complex, VTC2 variant
Organism: Saccharomyces cerevisiae S288C
Complex Portal accession: CPX-8568
Also called: VTC
Assembly: Heteropentamer

High-molecular-weight integral membrane complex enriched at the vacuolar membrane, but also localizes to other cellular compartments. VTC proteins have been implicated in several membrane-related processes, such as sorting of H+-translocating ATPases, endocytosis, ER-Golgi trafficking, vacuole fusion, vacuolar polyphosphate homeostasis and the microautophagic scission of vesicles into the vacuolar lumen. May bind calmodulin during some, or all, of these processes. This VTC2 variant is mostly located at the ER and nuclear envelope. VTC5 (P38966) can associate with the VTC complex and may act as an optional regulatory subunit.

Properties: VTC1 and VTC2 are integral membrane proteins with three predicted transmembrane helices at their C-termini. The N-terminal region of VTC2 form large hydrophilic domains exposed to the cytosol and are homologous to Vtc4, which has no predicted transmembrane spans but behaves like an integral membrane protein. VTC1/VTC2/VTC4 forms a heteropentamer, with the transmembrane regions forming a polyP-selective channel

Gene Ontology: autophagosome membrane (GO:0000421); vacuolar transporter chaperone complex (GO:0033254); vacuolar transport (GO:0007034); lysosomal microautophagy (GO:0016237); engulfment of target by autophagosome (GO:0061736); calmodulin binding (GO:0005516); polyphosphate biosynthetic process (GO:0006799)

Components:
- VTC1 (Vacuolar transporter chaperone complex subunit 1, UniProt P40046), 3 copies
- VTC2 (Vacuolar transporter chaperone complex subunit 2, UniProt P43585), 1 copy
- VTC4 (Vacuolar transporter chaperone complex subunit 4, UniProt P47075), 1 copy

Evidence: biological system reconstruction evidence based on paralogy evidence used in manual assertion (ECO:0005546)
References: PMID 17079729, PMID 36759618, PMID 37066886, PMID 37156835